EC 7.1.1.1: proton-translocating NAD(P)+ transhydrogenase (BRENDA) (part 1 of 4)
BRENDA pathways: NAD metabolism
KEGG pathways: Nicotinate and nicotinamide metabolism
MetaCyc pathways: NAD phosphorylation and dephosphorylation; NAD phosphorylation and transhydrogenation; NAD(P)/NADPH interconversion

Protein:
- Escherichia coli, Escherichia coli W-6, Escherichia coli MV-12, Rhodospirillum rubrum, Homo sapiens, Mus musculus, Thermus thermophilus [Jackson 1991, Clarke 1985a, Clarke 1985b, McFadden 1978, Meuller 1997, Fjellström 1999, Hu 1999, Fjellstrom 1999, Bergkvist 2000, Bizouarn 2000, Cotton 2001, Jeeves 2000a, Bragg 2000, Rodrigues 2001, Oswald 2004, van Boxel 2003, Karlsson 2003, Rodrigues 2002, Althage 2004, Jackson 2003, Yamaguchi 2003, Sundaresan 2005, Pedersen 2005, Bizouarn 2005, Whitehead 2005]
- further papers [Iwaki 2006, Brondijk 2006, Bhakta 2007, Obiozo 2007, Pestov 2007, Pedersen 2008, Anderlund 1999, Glavas 1995, Grimley 1997, Bizouarn 1995, Bizouarn 1997, Jeeves 2000b, Bizouarn 2002, Huxley 2011, Jackson J.B 2012, Hutton 1994, Johansson 2002, Quirk 1999, Jackson 1999, Murphy 2015, Leung 2015]
- formerly Rhodopseudomonas capsulata; Rhodobacter capsulatus [Lever 1991, Cotton 1989]
- fusion protein with calmodulin-binding peptide; Escherichia coli [Egorov 2004]
- strain MG1655, wild type strain and enzyme deficient mutant, mutant strain displays very poor growth rates; Escherichia coli [Sauer 2004]
- A0A060X964; Oncorhynchus mykiss [Sharaf 2017]
- A0A564Y5E1; Hymenolepis diminuta [Fu 2019]
- NNT (Q13423); Homo sapiens [Mather 2004, McCambridge 2019, Chortis 2018, Favia 2021, Ward 2020, Rao 2020]
- Nnt (Q61941); Mus musculus [Figueira 2021, Navarro 2017, Ward 2020, Francisco 2018, Santos 2017]
- NNT (W5PFI3); Ovis aries [Kampjut 2019]
- PBANKA_1317200 (A0A509AS70); Plasmodium berghei [Saeed 2020]
- pntA (P07001) (pntA (P07001): subunit alpha); Escherichia coli [Johansson 2005]
- pntA (P07001), pntB (P0AB67) (P07001 i.e. subunit PntA, P0AB67 i.e. subunit PntB); Escherichia coli [Cabulong 2019]
- pntA (P73496), pntB (P73500) (P73496 i.e. subunit PntA, P73500 i.e. subunit PntB); Synechocystis sp. PCC 6803 [Kaemaeraeinen 2017]
- pntAA (Q2RSB2); Rhodospirillum rubrum [Prasad 2002, Mather 2004]
- TT_C1778 (Q72GS0) (subunit beta); Thermus thermophilus, Thermus thermophilus HB27 / ATCC BAA-163 / DSM 7039 [Murphy 2015]
- TT_C1779 (Q72GR9); Thermus thermophilus, Thermus thermophilus DSM 7039 [Padayatti 2017]

Natural substrates and products:
- H+/out + NADH + NADP+ -> H+/in + NAD+ + NADPH (the enzyme couples the redox reaction between NAD(H) and NADP(H) to the inward transport of protons across a membrane); Escherichia coli [Johansson 2005]
- H+/out + NADH + NADP+ -> H+/in + NAD+ + NADPH (the enzyme couples the redox reaction between NAD(H) and NADP(H) to the transport of protons across a membrane); Escherichia coli [Bizouarn 2005]
- NADH + NADP+ <=> NAD+ + NADPH (links hydride transfer between NAD(H) and NADP(H) to the outside in translocation of protons across membrane); Escherichia coli [Althage 2004, Egorov 2004]
- NADH + NADP+ <=> NAD+ + NADPH (links hydride transfer between NAD(H) and NADP(H) to the outside in translocation of protons across membrane, provides NADPH for biosynthesis and reduction of glutathione, reaction is stereospecific between th 4A position of NAD(H) to the 4B position of NADP(H)); Rhodospirillum rubrum [Sundaresan 2005]
- NADH + NADP+ <=> NAD+ + NADPH (links hydride transfer between NAD(H) and NADP(H) to the translocation of protons across membrane); Rhodospirillum rubrum, Escherichia coli [van Boxel 2003, Karlsson 2003, Rodrigues 2002]
- NADH + NADP+ <=> NAD+ + NADPH (links hydride transfer between NAD(H) and NADP(H) to the translocation of protons across membrane, cellular regeneration of NADPH); Escherichia coli [Oswald 2004]
- NADH + NADP+ <=> NAD+ + NADPH (links hydride transfer between NAD(H) and NADP(H) to the translocation of protons across membrane, major source of NADPH); Escherichia coli [Sauer 2004]
- NADH + NADP+ <=> NAD+ + NADPH (links hydride transfer between NAD(H) and NADP(H) to the translocation of protons across membrane, provides NADPH for biosynthesis and glutathione reduction); Rhodospirillum rubrum, Homo sapiens [Mather 2004]
- NADH + NADP+ <=> NAD+ + NADPH (links hydride transfer between NAD(H) and NADP(H) to the translocation of protons across membrane, provides NADPH for biosynthesis and reduction of glutathione); Escherichia coli, Rhodospirillum rubrum [Jackson 2003]
- NADH + NADP+ <=> NAD+ + NADPH (links hydride transfer between NAD(H) and NADP(H) to the translocation of protons across membrane, provides NADPH for the reduction of glutathione, reverse reaction results in outward proton translocation and creation of a proton motive force); Escherichia coli [Yamaguchi 2003]
- NADPH + NAD+ + H+/in <=> NADP+ + NADH + H+/out; Rhodospirillum rubrum [Huxley 2011]
- NADPH + NAD+ + H+[side 1] -> NADP+ + NADH + H+[side 2]; Escherichia coli, Rhodospirillum rubrum, Mus musculus, Thermus thermophilus, Thermus thermophilus HB27 / ATCC BAA-163 / DSM 7039 [Jackson 1991, Bizouarn 2000, Rodrigues 2001, Karlsson 2003, Mather 2004, Sauer 2004, Bizouarn 2005, Brondijk 2006, Johansson 2005, Obiozo 2007, Pedersen 2008, Anderlund 1999, Grimley 1997, Bizouarn 1995, Jackson J.B 2012, Johansson 2002, Murphy 2015, Leung 2015]
- NADPH + NAD+ + H+[side 1] <=> NADP+ + NADH + H+[side 2]; Escherichia coli, Escherichia coli W-6, Escherichia coli MV-12, Rhodospirillum rubrum, Homo sapiens [Clarke 1985a, Clarke 1985b, Whitehead 2005, Glavas 1995, Bizouarn 1997, Jeeves 2000b, Bizouarn 2002, Hutton 1994, Quirk 1999, Jackson 1999]
- NADPH + oxidized 3-acetylpyridine adenine dinucleotide -> NADP+ + reduced 3-acetylpyridine adenine dinucleotide; Rhodospirillum rubrum [van Boxel 2003]

Substrates and products:
- NADP(H) binding leads to perturbation of a deeply buried part of the polypeptide backbone and to protonation of a carboxylic acid residue; Escherichia coli [Iwaki 2006]
- 1,N6-etheno-NADPH + NAD+ + H+[side 1] <=> 1,N6-etheno-NADP+ + NADH + H+[side 2]; Escherichia coli [Hutton 1994]
- 1,N6-etheno-NADPH + oxidized acetyl pyridine adenine dinucleotide + H+[side 1] <=> 1,N6-etheno-NADP+ + reduced acetyl pyridine adenine dinucleotide + H+[side 2]; Escherichia coli [Hutton 1994]
- deamino-NADPH + NAD+ + H+[side 1] <=> deamino-NADP+ + NADH + H+[side 2]; Escherichia coli [Hutton 1994]
- deamino-NADPH + oxidized acetyl pyridine adenine dinucleotide + H+[side 1] <=> deamino-NADP+ + reduced acetyl pyridine adenine dinucleotide + H+[side 2]; Escherichia coli [Hutton 1994]
- H+(in) + NAD+ + NADPH -> H+(out) + NADH + NADP+; Synechocystis sp. PCC 6803, Hymenolepis diminuta [Kaemaeraeinen 2017, Fu 2019]
- NADH + NADP+ -> NAD+ + NADPH (reaction is catalyzed by a mixture of recombinant domains dI and dIII of either species or by a hybrid mixture of domains I and III from both species); Escherichia coli, Rhodospirillum rubrum [Fjellstrom 1999]
- NADH + NADP+ -> NAD+ + NADPH (solubilized and purified enzyme does not catalyze reduction of acetyl pyridine adenine dinucleotide by NADH in absence of NADP+); Rhodobacter capsulatus [Lever 1991]
- NADH + NADP+ <=> NAD+ + NADPH; Escherichia coli, Rhodospirillum rubrum, Homo sapiens [Oswald 2004, van Boxel 2003, Karlsson 2003, Mather 2004, Rodrigues 2002, Althage 2004, Jackson 2003, Yamaguchi 2003, Sauer 2004, Sundaresan 2005, Egorov 2004]
- NADH + thio-NADP+ <=> NAD+ + thio-NADPH; Rhodobacter capsulatus [Cotton 1989]
- NADP+ + NADH -> NADPH + NAD+ (mitochondrial transhydrogenase is stereospecific for the 4A-NADH and 4B-NADPH hydrogens); Escherichia coli, Rhodospirillum rubrum [Pedersen 2008]
- NADPH + 3-acetylpyridine-NAD+ + H+[side 1] -> NADP+ + 3-acetylpyridine-NADH + H+[side 2]; Escherichia coli [Anderlund 1999]
- NADPH + 3-acetylpyridine-NAD+ -> 3-acetylpyridine-NADH + NADP+; Escherichia coli, Escherichia coli W-6 [Clarke 1985a]
- NADPH + oxidized 3-acetylpyridin-adenine dinucleotide + H+[side 1] -> NADP+ + reduced 3-acetylpyridin-adenine dinucleotide + H+[side 2]; Rhodospirillum rubrum, Escherichia coli [Grimley 1997, Bizouarn 1995]
- NADPH + oxidized 3-acetylpyridine adenine dinucleotide + H+ [side 1] -> NADP+ + reduced 3-acetylpyridine adenine dinucleotide + H+[side 2]; Rhodobacter capsulatus [Lever 1991]
- NADPH + oxidized 3-acetylpyridine adenine dinucleotide + H+[side 1] <=> NADP+ + reduced 3-acetylpyridine adenine dinucleotide + H+[side 2]; Escherichia coli [Bizouarn 2000]
- NADPH + oxidized acetyl pyridine adenine dinucleotide + H+/in <=> NADP+ + reduced acetyl pyridine adenine dinucleotide + H+/out; Rhodospirillum rubrum [Huxley 2011]
- NADPH + oxidized acetyl pyridine adenine dinucleotide + H+[side 1] -> NADP+ + reduced acetyl pyridine adenine dinucleotide + H+[side 2]; Rhodospirillum rubrum, Escherichia coli [Bizouarn 1997, Johansson 2002]
- NADPH + oxidized acetyl pyridine adenine dinucleotide + H+[side 1] <=> NADP+ + reduced acetyl pyridine adenine dinucleotide + H+[side 2]; Escherichia coli, Escherichia coli W-6, Escherichia coli MV-12, Rhodospirillum rubrum, Homo sapiens [Clarke 1985a, Clarke 1985b, Rodrigues 2001, Sauer 2004, Bizouarn 2005, Whitehead 2005, Brondijk 2006, Johansson 2005, Obiozo 2007, Pedersen 2008, Jackson J.B 2012, Hutton 1994, Quirk 1999, Jackson 1999]
- NADPH + oxidized acetylpyridine adenine dinucleotide + H+[side 1] -> NADP+ + reduced acetylpyridine adenine dinucleotide + H+[side 2]; Escherichia coli [Jackson 1991]
- thio-NADH + NADP+ <=> thio-NAD+ + NADPH; Escherichia coli [Egorov 2004]
- thio-NADP+ + NADH + H+[side 2] -> thio-NADPH + NAD+ + H+[side 1]; Escherichia coli [Johansson 2002]
- thio-NADP+ + NADH + H+[side 2] <=> thio-NADPH + NAD+ + H+[side 1]; Escherichia coli [Bizouarn 2000]
- thio-NADPH + NAD+ + H+[side 1] -> thio-NADP+ + NADH + H+[side 2]; Escherichia coli, Rhodospirillum rubrum [Jackson 1991, Bizouarn 1997]

Cofactors:
- no flavin cofactor, differentiation from EC 1.6.1.1.; Rhodobacter capsulatus [Lever 1991]
- FAD; Escherichia coli, Rhodospirillum rubrum [Pedersen 2008]
- NAD(P)+; Escherichia coli, Rhodospirillum rubrum, Homo sapiens [Oswald 2004, van Boxel 2003, Karlsson 2003, Mather 2004, Rodrigues 2002, Althage 2004, Jackson 2003, Yamaguchi 2003, Sauer 2004, Sundaresan 2005, Egorov 2004]
- NAD(P)H; Escherichia coli, Rhodospirillum rubrum, Homo sapiens [Oswald 2004, van Boxel 2003, Karlsson 2003, Mather 2004, Rodrigues 2002, Althage 2004, Jackson 2003, Yamaguchi 2003, Sauer 2004, Sundaresan 2005, Egorov 2004]
- NAD+; Rhodobacter capsulatus, Escherichia coli, Rhodospirillum rubrum [Lever 1991, Cotton 1989, Clarke 1985a, Clarke 1985b, McFadden 1978, Meuller 1997, Fjellström 1999, Hu 1999, Fjellstrom 1999, Bergkvist 2000, Cotton 2001, Jeeves 2000a, Bragg 2000, Rodrigues 2001, Prasad 2002]
- NADH; Rhodobacter capsulatus, Escherichia coli, Rhodospirillum rubrum [Lever 1991, Cotton 1989, Clarke 1985a, Clarke 1985b, McFadden 1978, Meuller 1997, Fjellström 1999, Hu 1999, Fjellstrom 1999, Bergkvist 2000, Cotton 2001, Jeeves 2000a, Bragg 2000, Rodrigues 2001, Prasad 2002]
- NADP+; Rhodobacter capsulatus, Escherichia coli, Rhodospirillum rubrum [Lever 1991, Cotton 1989, Clarke 1985a, Clarke 1985b, McFadden 1978, Meuller 1997, Fjellström 1999, Hu 1999, Fjellstrom 1999, Bergkvist 2000, Cotton 2001, Jeeves 2000a, Bragg 2000, Rodrigues 2001, Prasad 2002]
- NADPH; Rhodobacter capsulatus, Escherichia coli, Rhodospirillum rubrum [Lever 1991, Cotton 1989, Clarke 1985a, Clarke 1985b, McFadden 1978, Meuller 1997, Fjellström 1999, Hu 1999, Fjellstrom 1999, Bergkvist 2000, Cotton 2001, Jeeves 2000a, Bragg 2000, Rodrigues 2001, Prasad 2002]

Metals and ions:
- Ca2+ (required for catalytic activity); Rhodobacter capsulatus [Cotton 1989]
- Ca2+ (strong activation at concentrations of approx. 7-8 mM); Rhodobacter capsulatus [Lever 1991]
- Ca2+ (strong activation of forward reaction in the light at concentrations above 0.1 mM); Rhodobacter capsulatus [Cotton 1989]
- K+ (strong activation at concentrations of approx. 100 mM); Rhodobacter capsulatus [Lever 1991]
- K+ (strong activation of forward reaction, i.e. the reduction of NADP+ by NADH, in the light at concentrations of approx. 50-80 mM, half-maximal activation at 10 mM); Rhodobacter capsulatus [Cotton 1989]
- Mg2+ (required for catalytic activity); Rhodobacter capsulatus [Cotton 1989]
- Mg2+ (strong activation at concentrations of approx. 3-7 mM); Rhodobacter capsulatus [Lever 1991]
- Mg2+ (strong activation of forward reaction, i.e. the reduction of NADP+ by NADH, in the light at concentrations above 0.1 mM); Rhodobacter capsulatus [Cotton 1989]
- Na+ (strong activation of forward reaction, i.e. the reduction of NADP+ by NADH, in the light at concentrations of approx. 50-80 mM, half-maximal activation at 10 mM); Rhodobacter capsulatus [Cotton 1989]

Activators (+):
- presence of phospholipid is required, without phospholipid activity is rapidly lost; Hymenolepis diminuta [Fu 2019]
- carbonylcyanide-4-trifluoromethoxyphenyl hydrazone (0.002 mM stimulates the rate of the forward reaction by 8fold and of the reverse reaction by 10fold); Escherichia coli [Jackson 1991]
- light (forward reaction in chromatophores is accelerated more than 20fold during illumination with photosynthetically active light); Rhodobacter capsulatus [Cotton 1989]
- lysophosphatidylcholine; Rhodobacter capsulatus [Lever 1991]
- phosphatidylcholine (presence of phospholipid is required, most effective phopholipid tested); Hymenolepis diminuta [Fu 2019]

References:
[Jackson 1991] Jackson, J.B.; Lever, T.M.; Rydström, J.; Persson, B.; Carlenor, E. Proton-translocating transhydrogenase from photosynthetic bacteria (1991), Biochem. Soc. Trans., 19, 573-575.
[Lever 1991] Lever, R.M.; Palmer, T.; Cunningham, I.J.; Cotton, N.P.J.; Jackson, J.B. Purification and properties of the H(+)-nicotinamide nucleotide transhydrogenase from Rhodobacter capsulatus (1991), Eur. J. Biochem., 197, 247-255.
[Cotton 1989] Cotton, N.P.J.; Lever, T.M.; Nore, B.F.; Jones, M.R.; Jackson, J.B. The coupling between protonmotive force and the NAD(P)+ transhydrogenase in chromatophores from photosynthetic bacteria [published erratum appears in Eur J Biochem 1989 Oct 1;184(3):729] (1989), Eur. J. Biochem., 182, 593-603.
[Clarke 1985a] Clarke, D.M.; Bragg, P.D. Purification and properties of reconstitutively active nicotinamide nucleotide transhydrogenase of Escherichia coli (1985), Eur. J. Biochem., 149, 517-523.
[Clarke 1985b] Clarke, D.M.; Bragg, P.D. Cloning and expression of the transhydrogenase gene of Escherichia coli (1985), J. Bacteriol., 162, 367-373.
[McFadden 1978] McFadden, B.J.; Fisher, R.R. Resolution and reconstitution of Rhodospirillum rubrum pyridine dinucleotide transhydrogenase: localization of substrate binding sites (1978), Arch. Biochem. Biophys., 190, 820-828.
[Meuller 1997] Meuller, J.; Zhang, J.; Hou, C.; Bragg, P.D.; Rydstrom, J. Properties of a cysteine-free proton-pumping nicotinamide nucleotide transhydrogenase (1997), Biochem. J., 324, 681-687.
[Fjellström 1999] Fjellström, O.; Axelsson, M.; Bizouarn, T.; Hu, X.; Johansson, C.; Meuller, J.; Rydström, J. Mapping of residues in the NADP(H)-binding site of proton-translocating nicotinamide nucleotide transhydrogenase from Escherichia coli (1999), J. Biol. Chem., 274, 6350-6359.
[Hu 1999] Hu, X.; Zhang, J.; Fjellstrom, O.; Bizouarn, T.; Rydstrom, J. Site-directed mutagenesis of charged and potentially proton-carrying residues in the beta subunit of the proton-translocating nicotinamide nucleotide transhydrogenase from Escherichia coli. Characterization of the beta H91, beta D392, and beta K424 mutants (1999), Biochemistry, 38, 1652-1658.
[Fjellstrom 1999] Fjellstrom, O.; Bizouarn, T.; Zhang, J.W.; Rydstrom, J.; Venning, J.D.; Jackson, J.B. Catalytic properties of hybrid complexes of the NAD(H)-binding and NADP(H)-binding domains of the proton-translocating transhydrogenases from Escherichia coli and Rhodospirillum rubrum (1999), Biochemistry, 38, 415-422.
[Bergkvist 2000] Bergkvist, A.; Johansson, C.; Johansson, T.; Rydström, J.; Karlsson, g. Interactions of the NADP(H)-binding domain III of proton-translocating transhydrogenase from Escherichia coli with NADP(H) and the NAD(H)-binding domain I studied by NMR and site-directed mutagenesis (2000), Biochemistry, 39, 12595-12605.
[Bizouarn 2000] Bizouarn, T.; Fjellstrom, O.; Meuller, J.; Axelsson, M.; Bergkvist, A.; Johansson, C.; Goran Karlsson, B.; Rydstrom, J. Proton translocating nicotinamide nucleotide transhydrogenase from E. coli. Mechanism of action deduced from its structural and catalytic properties (2000), Biochim. Biophys. Acta, 1457, 211-228.
[Cotton 2001] Cotton, N.P.; White, S.A.; Peake, S.J.; McSweeny, s.; Jackson, J.B. The crystal structure of an asymmetric complex of the two nucleotide binding components of proton-translocating transhydrogenase (2001), Structure, 7, 165-176.
[Jeeves 2000a] Jeeves, M.; Smith, K.J.; Quirk, P.G.; Cotton, N.P.; Jackson, J.B. Solution structure of the NADP(H)-binding component (dIII) of proton-translocating transhydrogenase from Rhodospirillum rubrum (2000), Biochim. Biophys. Acta, 15, 248-257.
[Bragg 2000] Bragg, P.D.; Hou, C. The presence of an aqueous cavity in the proton-pumping pathway of the pyridine nucleotide transhydrogenase of Escherichia coli is suggested by the reaction of the enzyme with sulfhydryl inhibitors (2000), Arch. Biochem. Biophys., 380, 141-150.
[Rodrigues 2001] Rodrigues, D.J.; Venning, J.D.; Quirk, P.G.; Jackson, J.B. A change in ionization of the NADP(H)-binding component (dIII) if proton-translocating transhydrogenase regulates both hydride transfer and nucleotide release (2001), Eur. J. Biochem., 268, 1430-1438.
[Prasad 2002] Prasad, G.S.; Wahlberg, M.; Sridhar, V.; Sundaresan, V.; Yamaguchi, M.; Hatefi, Y.; Stout, C.D. Crystal structures of transhydrogenase domain I with and without bound NADH (2002), Biochemistry, 41, 12745-12754.
[Oswald 2004] Oswald, C.; Johansson, T.; Tornroth, S.; Okvist, M.; Krengel, U. Crystallization and preliminary crystallographic analysis of the NAD(H)-binding domain of Escherichia coli transhydrogenase (2004), Acta Crystallogr. Sect. D, 60, 743-745.
[van Boxel 2003] van Boxel, G.I.; Quirk, P.G.; Cotton, N.P.; White, S.A.; Jackson, J.B. Glutamine 132 in the NAD(H)-binding component of proton-translocating transhydrogenase tethers the nucleotides before hydride transfer (2003), Biochemistry, 42, 1217-1226.
[Karlsson 2003] Karlsson, J.; Althage, M.; Rydstrom, J. Roles of individual amino acids in helix 14 of the membrane domain of proton-translocating transhydrogenase from Escherichia coli as deduced from cysteine mutagenesis (2003), Biochemistry, 42, 6575-6581.
[Mather 2004] Mather, O.C.; Singh, A.; van Boxel, G.I.; White, S.A.; Jackson, J.B. Active-site conformational changes associated with hydride transfer in proton-translocating transhydrogenase (2004), Biochemistry, 43, 10952-10964.
[Rodrigues 2002] Rodrigues, D.J.; Jackson, J.B. A conformational change in the isolated NADP(H)-binding component (dIII) of transhydrogenase induced by low pH: a reflection of events during proton translocation by the complete enzyme? (2002), Biochim. Biophys. Acta, 1555, 8-13.
[Althage 2004] Althage, M.; Bizouarn, T.; Kindlund, B.; Mullins, J.; Alander, J.; Rydstrom, J. Cross-linking of transmembrane helices in proton-translocating nicotinamide nucleotide transhydrogenase from Escherichia coli: implications for the structure and function of the membrane domain (2004), Biochim. Biophys. Acta, 1659, 73-82.
[Jackson 2003] Jackson, J.B. Proton translocation by transhydrogenase (2003), FEBS Lett., 545, 18-24.
[Yamaguchi 2003] Yamaguchi, M.; Stout, C.D. Essential glycine in the proton channel of Escherichia coli transhydrogenase (2003), J. Biol. Chem., 278, 45333-45339.
[Sauer 2004] Sauer, U.; Canonaco, F.; Heri, S.; Perrenoud, A.; Fischer, E. The soluble and membrane-bound transhydrogenases UdhA and PntAB have divergent functions in NADPH metabolism of Escherichia coli (2004), J. Biol. Chem., 279, 6613-6619.
[Sundaresan 2005] Sundaresan, V.; Chartron, J.; Yamaguchi, M.; Stout, C.D. Conformational diversity in NAD(H) and interacting transhydrogenase nicotinamide nucleotide binding domains (2005), J. Mol. Biol., 346, 617-629.
[Egorov 2004] Egorov, M.V.; Tigerstrom, A.; Pestov, N.B.; Korneenko, T.V.; Kostina, M.B.; Shakhparonov, M.I.; Rydstrom, J. Purification of a recombinant membrane protein tagged with a calmodulin-binding domain: properties of chimeras of the Escherichia coli nicotinamide nucleotide transhydrogenase and the C-terminus of human plasma membrane Ca2+ -ATPase (2004), Protein Expr. Purif., 36, 31-39.
[Pedersen 2005] Pedersen, A.; Johansson, T.; Rydstroem, J.; Goeran Karlsson, B. Titration of E. coli transhydrogenase domain III with bound NADP+ or NADPH studied by NMR reveals no pH-dependent conformational change in the physiological pH range (2005), Biochim. Biophys. Acta, 1707, 254-258.
[Bizouarn 2005] Bizouarn, T.; van Boxel, G.I.; Bhakta, T.; Jackson, J.B. Nucleotide binding affinities of the intact proton-translocating transhydrogenase from Escherichia coli (2005), Biochim. Biophys. Acta, 1708, 404-410.
[Whitehead 2005] Whitehead, S.J.; Rossington, K.E.; Hafiz, A.; Cotton, N.P.; Jackson, J.B. Zinc ions selectively inhibit steps associated with binding and release of NADP(H) during turnover of proton-translocating transhydrogenase (2005), FEBS Lett., 579, 2863-2867.
[Iwaki 2006] Iwaki, M.; Cotton, N.P.; Quirk, P.G.; Rich, P.R.; Jackson, J.B. Molecular recognition between protein and nicotinamide dinucleotide in intact, proton-translocating transhydrogenase studied by ATR-FTIR Spectroscopy (2006), J. Am. Chem. Soc., 128, 2621-2629.
[Brondijk 2006] Brondijk, T.H.; van Boxel, G.I.; Mather, O.C.; Quirk, P.G.; White, S.A.; Jackson, J.B. The role of invariant amino acid residues at the hydride transfer site of proton-translocating transhydrogenase (2006), J. Biol. Chem., 281, 13345-13354.
[Johansson 2005] Johansson, T.; Oswald, C.; Pedersen, A.; Toernroth, S.; Okvist, M.; Karlsson, B.G.; Rydstroem, J.; Krengel, U. X-ray structure of domain I of the proton-pumping membrane protein transhydrogenase from Escherichia coli (2005), J. Mol. Biol., 352, 299-312.
[Bhakta 2007] Bhakta, T.; Whitehead, S.J.; Snaith, J.S.; Dafforn, T.R.; Wilkie, J.; Rajesh, S.; White, S.A.; Jackson, J.B. Structures of the dI2dIII1 complex of proton-translocating transhydrogenase with bound, inactive analogues of NADH and NADPH reveal active site geometries (2007), Biochemistry, 46, 3304-3318.
[Obiozo 2007] Obiozo, U.M.; Brondijk, T.H.; White, A.J.; van Boxel, G.; Dafforn, T.R.; White, S.A.; Jackson, J.B. Substitution of tyrosine 146 in the dI component of proton-translocating transhydrogenase leads to reversible dissociation of the active dimer into inactive monomers (2007), J. Biol. Chem., 282, 36434-36443.
[Pestov 2007] Pestov, N.B.; Rydstroem, J. Purification of recombinant membrane proteins tagged with calmodulin-binding domains by affinity chromatography on calmodulin-agarose: example of nicotinamide nucleotide transhydrogenase (2007), Nat. Protoc., 2, 198-202.
[Pedersen 2008] Pedersen, A.; Karlsson, G.B.; Rydstroem, J. Proton-translocating transhydrogenase: an update of unsolved and controversial issues (2008), J. Bioenerg. Biomembr., 40, 463-473.
[Anderlund 1999] Anderlund, M.; Nissen, T.L.; Nielsen, J.; Villadsen, J.; Rydstroem, J.; Hahn-Haegerdal, B.; Kielland-Brandt, M.C. Expression of the Escherichia coli pntA and pntB genes, encoding nicotinamide nucleotide transhydrogenase, in Saccharomyces cerevisiae and its effect on product formation during anaerobic glucose fermentation (1999), Appl. Environ. Microbiol., 65, 2333-2340.
[Glavas 1995] Glavas, N.A.; Hou, C.; Bragg, P.D. Involvement of histidine-91 of the beta subunit in proton translocation by the pyridine nucleotide transhydrogenase of Escherichia coli (1995), Biochemistry, 34, 7694-7702.
[Grimley 1997] Grimley, R.L.; Quirk, P.G.; Bizouarn, T.; Thomas, C.M.; Jackson, J.B. Role of methionine-239, an amino acid residue in the mobile-loop region of the NADH-binding domain (domain I) of proton-translocating transhydrogenase (1997), Biochemistry, 36, 14762-14770.
[Bizouarn 1995] Bizouarn, T.; Grimley, R.L.; Cotton, N.P.; Stilwell, S.N.; Hutton, M.; Jackson, J.B.; Biochim. Biophys. Acta 1229, 49-58 (1995) The involvement of NADP(H) binding and release in energy transduction by proton-translocating nicotinamide nucleotide transhydrogenase from Escherichia coli
[Bizouarn 1997] Bizouarn, T.; Stilwell, S.; Venning, J.; Cotton, N.P.J.; Jackson, J.B. The pH dependences of reactions catalyzed by the complete proton-translocating transhydrogenase from Rhodospirillum rubrum, and by the complex formed from its recombinant nucleotide-binding domains (1997), Biochim. Biophys. Acta, 1322, 19-32.
[Jeeves 2000b] Jeeves, M.; Smith, K.J.; Quirk, P.G.; Cotton, N.P.; Jackson, J.B. Solution structure of the NADP(H)-binding component (dIII) of proton-translocating transhydrogenase from Rhodospirillum rubrum (2000), Biochim. Biophys. Acta, 1459, 248-257.
[Bizouarn 2002] Bizouarn, T.; Althage, M.; Pedersen, A.; Tigerstroem, A.; Karlsson, J.; Johansson, C.; Rydstroem, J. The organization of the membrane domain and its interaction with the NADP(H)-binding site in proton-translocating transhydrogenase from E. coli (2002), Biochim. Biophys. Acta, 1555, 122-127.
[Huxley 2011] Huxley, L.; Quirk, P.G.; Cotton, N.P.J.; White, S.A.; Jackson, J.B. The specificity of proton-translocating transhydrogenase for nicotinamide nucleotides (2011), Biochim. Biophys. Acta, 1807, 85-94.
[Jackson J.B 2012] Jackson J.B, J.J. A review of the binding-change mechanism for proton-translocating transhydrogenase (2012), Biochim. Biophys. Acta, 1817, 1839-1846.
[Hutton 1994] Hutton, M.; Day, J.M.; Bizouarn, T.; Jackson, J.B. Kinetic resolution of the reaction catalysed by proton-translocating transhydrogenase from Escherichia coli as revealed by experiments with analogues of the nucleotide substrates (1994), Eur. J. Biochem., 219, 1041-1051.
[Johansson 2002] Johansson, C.; Pedersen, A.; Karlsson, B.G.; Rydstroem, J. Redox-sensitive loops D and E regulate NADP(H) binding in domain III and domain I-domain III interactions in proton-translocating Escherichia coli transhydrogenase (2002), Eur. J. Biochem., 269, 4505-4515.
[Quirk 1999] Quirk, P.G.; Jeeves, M.; Cotton, N.P.; Smith, J.K.; Jackson, B.J. Structural changes in the recombinant, NADP(H)-binding component of proton translocating transhydrogenase revealed by NMR spectroscopy (1999), FEBS Lett., 446, 127-132.
[Jackson 1999] Jackson, J.B.; Peake, S.J.; White, S.A. Structure and mechanism of proton-translocating transhydrogenase (1999), FEBS Lett., 464, 1-8.
[Murphy 2015] Murphy, M.P. Redox modulation by reversal of the mitochondrial nicotinamide nucleotide transhydrogenase (2015), Cell Metab., 22, 363-365 .
[Kaemaeraeinen 2017] Kaemaeraeinen, J.; Huokko, T.; Kreula, S.; Jones, P.R.; Aro, E.M.; Kallio, P. Pyridine nucleotide transhydrogenase PntAB is essential for optimal growth and photosynthetic integrity under low-light mixotrophic conditions in Synechocystis sp. PCC 6803 (2017), New Phytol., 214, 194-204 .
[Leung 2015] Leung, J.H.; Schurig-Briccio, L.A.; Yamaguchi, M.; Moeller, A.; Speir, J.A.; Gennis, R.B.; Stout, C.D. Structural biology. Division of labor in transhydrogenase by alternating proton translocation and hydride transfer (2015), Science, 347, 178-181 .
[Figueira 2021] Figueira, T.; Francisco, A.; Ronchi, J.; dos Santos, G.; Santos, W.; Treberg, J.; Castilho, R. NADPH supply and the contribution of NAD(P)+ transhydrogenase (NNT) to H2O2 balance in skeletal muscle mitochondria (2021), Arch. Biochem. Biophys., 707, 108934 .
[Sharaf 2017] Sharaf, M.S.; Stevens, D.; Kamunde, C. Mitochondrial transition ROS spike (mTRS) results from coordinated activities of complex I and nicotinamide nucleotide transhydrogenase (2017), Biochim. Biophys. Acta, 1858, 955-965 .
[McCambridge 2019] McCambridge, G.; Agrawal, M.; Keady, A.; Kern, P.; Hasturk, H.; Nikolajczyk, B.; Bharath, L. Saturated fatty acid activates T cell inflammation through a nicotinamide nucleotide transhydrogenase (Nnt)-dependent mechanism (2019), Biomolecules, 9, 79 .
[Saeed 2020] Saeed, S.; Tremp, A.Z.; Sharma, V.; Lasonder, E.; Dessens, J.T. NAD(P) transhydrogenase has vital non-mitochondrial functions in malaria parasite transmission (2020), EMBO Rep., 21, e47832 .
[Chortis 2018] Chortis, V.; Taylor, A.E.; Doig, C.L.; Walsh, M.D.; Meimaridou, E.; Jenkinson, C.; Rodriguez-Blanco, G.; Ronchi, C.L.; Jafri, A.; Metherell, L.A.; Hebenstreit, D.; Dunn, W.B.; Arlt, W.; Foster, P.A. Nicotinamide nucleotide transhydrogenase as a novel treatment target in adrenocortical carcinoma (2018), Endocrinology, 159, 2836-2849 .
[Navarro 2017] Navarro, C.D.C.; Figueira, T.R.; Francisco, A.; DalBo, G.A.; Ronchi, J.A.; Rovani, J.C.; Escanhoela, C.A.F.; Oliveira, H.C.F.; Castilho, R.F.; Vercesi, A.E. Redox imbalance due to the loss of mitochondrial NAD(P)-transhydrogenase markedly aggravates high fat diet-induced fatty liver disease in mice (2017), Free Radic. Biol. Med., 113, 190-202 .
[Favia 2021] Favia, M.; Atlante, A. Cellular redox state acts as switch to determine the direction of NNT-catalyzed reaction in cystic fibrosis cells (2021), Int. J. Mol. Sci., 22, 967 .
[Ward 2020] Ward, N.P.; Kang, Y.P.; Falzone, A.; Boyle, T.A.; DeNicola, G.M. Nicotinamide nucleotide transhydrogenase regulates mitochondrial metabolism in NSCLC through maintenance of Fe-S protein function (2020), J. Exp. Med., 217, e20191689 .
[Cabulong 2019] Cabulong, R.B.; Valdehuesa, K.N.G.; Banares, A.B.; Ramos, K.R.M.; Nisola, G.M.; Lee, W.K.; Chung, W.J. Improved cell growth and biosynthesis of glycolic acid by overexpression of membrane-bound pyridine nucleotide transhydrogenase (2019), J. Ind. Microbiol. Biotechnol., 46, 159-169 .
[Francisco 2018] Francisco, A.; Ronchi, J.A.; Navarro, C.D.C.; Figueira, T.R.; Castilho, R.F. Nicotinamide nucleotide transhydrogenase is required for brain mitochondrial redox balance under hampered energy substrate metabolism and high-fat diet (2018), J. Neurochem., 147, 663-677 .
[Fu 2019] Fu, Q.; Ma, R.; Fioravanti, C.F. Purification of adult Hymenolepis diminuta (Cestoda) mitochondrial NADPH->NAD+ transhydrogenase (2019), J. Parasitol., 105, 321-329 .
[Santos 2017] Santos, L.R.B.; Muller, C.; de Souza, A.H.; Takahashi, H.K.; Spegel, P.; Sweet, I.R.; Chae, H.; Mulder, H.; Jonas, J.C. NNT reverse mode of operation mediates glucose control of mitochondrial NADPH and glutathione redox state in mouse pancreatic beta-cells (2017), Mol. Metab., 6, 535-547 .
[Kampjut 2019] Kampjut, D.; Sazanov, L.A. Structure and mechanism of mitochondrial proton-translocating transhydrogenase (2019), Nature, 573, 291-295 .
[Rao 2020] Rao, K.; Shen, X.; Pardue, S.; Krzywanski, D. Nicotinamide nucleotide transhydrogenase (NNT) regulates mitochondrial ROS and endothelial dysfunction in response to angiotensin II (2020), Redox Biol., 36, 101650 .
[Padayatti 2017] Padayatti, P.S.; Leung, J.H.; Mahinthichaichan, P.; Tajkhorshid, E.; Ishchenko, A.; Cherezov, V.; Soltis, S.M.; Jackson, J.B.; Stout, C.D.; Gennis, R.B.; Zhang, Q. Critical role of water molecules in proton translocation by the membrane-bound transhydrogenase (2017), Structure, 25, 1111-1119 .